Niacin
Eisenia fetida, Comparative Toxicogenomics Database, MeSH D009525

Effects on cell and tissue processes:
- [tebuconazole affects nicotinamide metabolic process] which results in increased abundance of Niacin, in Body Regions (PMID 32151865)
